Organism: Afipia carboxidovorans (strain ATCC 49405 / DSM 1227 / KCTC 32145 / OM5) (Oligotropha carboxidovorans)

Sub-pathway: glycine from L-serine
Step 1 of 1: Serine hydroxymethyltransferase, gene glyA (OCA5_c21580), UniProt B6JGH9, EC 2.1.2.1
  (6R)-5,10-methylene-5,6,7,8-tetrahydrofolate + glycine + H2O = (6S)-5,6,7,8-tetrahydrofolate + L-serine [RHEA:15481]
  Cofactors: pyridoxal 5'-phosphate
  Location: Cytoplasm
  Evidence for the pathway: by sequence model

Pathway: glycine biosynthesis (amino-acid biosynthesis) in Afipia carboxidovorans (strain ATCC 49405 / DSM 1227 / KCTC 32145 / OM5) (Oligotropha carboxidovorans).
